hsa-miR-6887-5p
Mus musculus, miRTarBase

Content: experimentally tested microRNA to target interactions; genes are those of the organism named

Weak evidence from HITS-CLIP聽, PMID 24038734 (1):
- Ago2 (argonaute RISC catalytic subunit 2)
